# Ace2
Organism: Mus musculus
Protein name: Angiotensin-converting enzyme 2

Ligands in cell-cell communication lists:
- Lsr (Lipolysis-stimulated lipoprotein receptor): listed by ConnectomeDB2025; inferred from the human pair; PMID 39443717